chlorofluoroacetic acid
Rattus norvegicus, Comparative Toxicogenomics Database, MeSH C120963

Interactions in context:
- GSTZ1 protein affects the metabolism of chlorofluoroacetic acid (PMID 12441371)
